# Parathion + 3 Reduced acceptor <=> Aminoparathion + 3 Acceptor + 2 H2O
KEGG reaction R05346

Equation
Parathion + 3 Reduced acceptor <=> Aminoparathion + 3 Acceptor + 2 H2O

Compounds
- H2O (C00001, H2O)
- Acceptor (C00028)
- Reduced acceptor (C00030)
- Parathion (C06604, C10H14NO5PS)
- Aminoparathion (C06605, C10H16NO3PS)

Substrate-product pairs
- Parathion / Aminoparathion (RC01333)

Pathways
- Aminobenzoate degradation (map00627)
- Microbial metabolism in diverse environments (map01120)

Comment
- unclear reaction
